Pathway figure: Fasting effects on fatty acid composition
Paper: A Caenorhabditis elegans nutrient response system partially dependent on nuclear receptor NHR-49. Marc R. Van Gilst, et al. Proc Natl Acad Sci U S A. 2005 Sep 20;102(38):13496-13501. PMC1201344, F4
Possible Caenorhabditis elegans genes, matched automatically to the figure's text: fat-3, elo-2, fat-6, fat-7, fat-2, fat-1, fat-4
Possible Homo sapiens genes, matched automatically to the figure's text: FAT3, FAT2, FAT1, FAT4

Caption: Fasting effects on fatty acid composition. (A) The fatty acid desaturation/elongation pathway (, ). The genes shown in green are strongly repressed by fasting, the genes shown in light red are modestly induced, and the genes shown in dark red are strongly induced (see ). (B) Long-chain fatty acid abundance in early L4 fed animals (black bars) and early L4 animals fasted for 12 h (light gray bars). Total fatty acids were extracted from whole animals and quantified by GC/MS. The relative abundance of each fatty acid species is expressed as fraction of total measured fatty acid. The data shown here were obtained from three independent experiments, and the error bars represent standard error.
